Ortholog: translation initiation factor 3 subunit A
KEGG ortholog K03254
Symbol: EIF3A

Functional classification:
KEGG Orthology (KO) > Brite Hierarchies > Protein families: genetic information processing > Translation factors
Translation factors > Eukaryotic type > Initiation factors > eIF-3

Genes in model organisms:
Homo sapiens (human): EIF3A
Mus musculus (house mouse): Eif3a
Drosophila melanogaster (fruit fly): eIF3a
Caenorhabditis elegans (nematode): egl-45
Saccharomyces cerevisiae (budding yeast): RPG1
Arabidopsis thaliana (thale cress): EIF3A
Rattus norvegicus (rat): Eif3a
Danio rerio (zebrafish): eif3a
Schizosaccharomyces pombe (fission yeast): tif301
Oryza sativa japonica (Japanese rice): 4326038

Cross-references:
GO: 0003743

References:
Lin L et al. Molecular interaction between human tumor marker protein p150, the largest subunit of eIF3, and intermediate filament protein K7.
Phan L et al. A subcomplex of three eIF3 subunits binds eIF1 and eIF5 and stimulates ribosome binding of mRNA and tRNA(i)Met. EMBO J 20:2954-65 (2001) doi:10.1093/emboj/20.11.2954
